2-Oxo-glutaric acid + L-Phenylalanine = L-Glutamic acid + Phenyl-pyruvic acid ( Phenylalanine degradation )

Organism: Homo sapiens
Source: INOH (Pathway Commons 12) MI0030499

Steps:

Step 1: Transference
Equation: Phenyl-pyruvic acid + L-Glutamic acid <=> 2-Oxo-glutaric acid + L-Phenylalanine
Compartment: cell
Catalyst: GOT1 | GOT2

Members (2): GOT1, GOT2